RTN4
Type: protein
Organism: Homo sapiens
Identifier: Q9NQC3
Protein name: Reticulon-4

Curated causal relations that act on it:
1. MAPKAPK2 (MAP kinase-activated protein kinase 2) acts, with unknown effect, on RTN4 by phosphorylation at Ser107 (VAPERQPsWDPSPVS).
  Evidence (PMID 16095439; Homo sapiens, HeLa cell, macrophage): Nogo-b is phosphorylated at ser107 in vitro by mapkap-k2